# Glutamyl-tRNA(Gln) amidotransferase subunit C, mitochondrial (gene GATC, UniProt O43716, HMDBP11741, locus 12q24.31); also called Glu-AdT subunit C, Protein 15E1.2

Organism: Homo sapiens
Specific function: Allows the formation of correctly charged Gln-tRNA(Gln) through the transamidation of misacylated Glu-tRNA(Gln) in the mitochondria. The reaction takes place in the presence of glutamine and ATP through an activated gamma-phospho-Glu-tRNA(Gln).
Domains: Glu-tRNAGln (PF02686)

## Reactions
Adenosine triphosphate + L-glutamyl-tRNA(Gln) + Glutamine = ADP+Phosphate + L-glutaminyl-tRNA(Gln) + Glutamic acid (experimental data)

## Associated metabolites
Adenosine triphosphate; L-Glutamine; ADP; Phosphate; L-Glutamic acid

## Gene Ontology
Biological process: regulation of translational fidelity; mitochondrial translation; glutaminyl-tRNAGln biosynthesis via transamidation
Cellular component: glutamyl-tRNA(Gln) amidotransferase complex; mitochondrion
Molecular function: glutaminyl-tRNA synthase (glutamine-hydrolyzing) activity; ATP binding